MNXR199825: reaction in the MetaNetX namespace

Reaction: ADP-L-glycero-beta-D-manno-heptose + AMP = SEP-540 + H(+) + ADP
Mass and charge balanced.
Compounds:
- ADP-L-glycero-beta-D-manno-heptose (MNXM1108522; chebi:61506), C17H25N5O16P2, charge -2, SMILES NC1=C2N=CN([C@@H]3O[C@H](COP(=O)([O-])OP(=O)([O-])O[C@@H]4O[C@H]([C@@H](O)CO)[C@@H](O)[C@H](O)[C@@H]4O)[C@@H](O)[C@H]3O)C2=NC=N1
- AMP (MNXM728294; chebi:456215), C10H12N5O7P, charge -2, SMILES NC1=NC=NC2=C1N=CN2[C@@H]1O[C@H](COP(=O)([O-])[O-])[C@@H](O)[C@H]1O
- SEP-540 (MNXM1559722; metacycM:CPD-25573), C17H24N5O13P, charge -2, SMILES O=P([O-])([O-])OC[C@H]1O[C@@H](N2C=NC3=C(N[C@H]4O[C@H]([C@@H](O)CO)[C@@H](O)[C@H](O)[C@@H]4O)N=CN=C32)[C@H](O)[C@@H]1O
- H(+) (MNXM1; mnx:PROTON), H, charge 1, SMILES [H+]
- ADP (MNXM40333; chebi:456216), C10H12N5O10P2, charge -3, SMILES NC1=NC=NC2=C1N=CN2[C@@H]1O[C@H](COP(=O)([O-])OP(=O)([O-])[O-])[C@@H](O)[C@H]1O
EC numbers: 2.4.99

The same reaction in each source database:
- MetaCyc RXN-23137: AMP + ADP-L-glycero-beta-D-manno-heptose => SEP-540 + ADP + H+
